Data on one enzyme class from the literature (BRENDA) (part 1 of 2)
Reaction: beta-D-4-deoxy-DELTA4-GlcAp-(1->3)-beta-D-GalNAc6S + H2O = 5-dehydro-4-deoxy-D-glucuronate + N-acetyl-beta-D-galactosamine-6-O-sulfate

Natural substrates and products:
- the streptococcal unsaturated glucuronyl hydrolases are capable of degrading unsaturated disaccharides derived from mammalian sulfated glycosaminoglycans. This substrate specificity probably enables Streptococci to readily invade mammalian cells through the degradation of extracellular sulfated glycosaminoglycans; Streptococcus agalactiae, Streptococcus pneumoniae, Streptococcus pyogenes, Streptococcus pyogenes M1 GAS SF370, Streptococcus agalactiae NEM316 [Maruyama 2009]
- unsaturated glucuronyl hydrolases acts on the unsaturated uronic-acid-containing oligosaccharides to remove the unusual non-reducing terminal monomer units; Clostridium perfringens [Jongkees 2014]
- beta-D-4-deoxy-DELTA4-GlcAp-(1->3)-beta-D-GalNAc6S + H2O -> 5-dehydro-4-deoxy-D-glucuronate + N-acetyl-beta-D-galactosamine-6-O-sulfate; Bacillus sp. GL1 [Xiong 2017]

Substrates and products:
- almost all interactions between the substrate and enzyme are related to the D-glucuronic acid unit, whereas no recognition specificity is observed for the N-acetyl-D-galactosamine unit; Bacillus sp. GL1 [Xiong 2017]
- no or poor activity with 2-(acetylamino)-2-deoxy-4-O-(4-deoxy-alpha-L-threo-hex-4-enopyranuronosyl)-6-O-sulfo-D-glucopyranose and 2-(acetylamino)-2-deoxy-3-O-(4-deoxy-2-O-sulfo-alpha-L-threo-hex-4-enopyranuronosyl)-D-galactopyranose; Clostridium perfringens [Jongkees 2014]
- shows almost no activity with the unsaturated gellan tetrasaccharide (beta-D-4-deoxy-DELTA4,5-GlcAp-(1->4)-beta-D-Glcp-(1->4)-alpha-L-Rhap-(1->3)-beta-D-Glcp). Streptococcal enzymes prefer sulfated substrates; Streptococcus agalactiae, Streptococcus pneumoniae, Streptococcus pyogenes, Streptococcus pyogenes M1 GAS SF370, Streptococcus agalactiae NEM316 [Maruyama 2009]
- substrate specificity of type and mutant enzymes with unsaturated chondroitin disaccharides and unsaturated heparin disaccharides, substrate docking studies, overview; Pedobacter heparinus [Nakamichi 2014]
- substrate specificity of wild-type and mutant enzymes with unsaturated chondroitin disaccharides and unsaturated heparin disaccharides, overview; Streptococcus agalactiae [Nakamichi 2014]
- substrate specificity with unsaturated chondroitin disaccharides and unsaturated heparin disaccharides, overview; Streptococcus pneumoniae, Streptococcus pyogenes, Bacillus sp. (in: Bacteria), Pedobacter heparinus [Nakamichi 2014]
- the enzyme acts on unsaturated alpha-iduronic acid as well as unsaturated beta-glucuronic acis residues in substrates, and cleaves both glycoside bonds (1->3) and (1->4); Streptococcus agalactiae [Nakamichi 2011]
- 2,4,6-trichlorophenyl 4-deoxy-alpha-L-threo-hex-4-enopyranosiduronic acid + H2O -> ?; Clostridium perfringens [Jongkees 2014]
- 2,4-dinitrophenyl 4-deoxy-alpha-L-threo-hex-4-enopyranosiduronic acid + H2O -> ?; Clostridium perfringens [Jongkees 2014]
- 2,5-dinitrophenyl 4-deoxy-alpha-L-threo-hex-4-enopyranosiduronic acid + H2O -> ?; Clostridium perfringens [Jongkees 2014]
- 2-(acetylamino)-2-deoxy-3-O-(4-deoxy-alpha-L-threo-hex-4-enopyranuronosyl)-4-O-sulfo-D-galactopyranose + H2O -> ?; Clostridium perfringens [Jongkees 2014]
- 2-(acetylamino)-2-deoxy-3-O-(4-deoxy-alpha-L-threo-hex-4-enopyranuronosyl)-6-O-sulfo-D-galactopyranose + H2O -> ?; Clostridium perfringens [Jongkees 2014]
- 2-(acetylamino)-2-deoxy-3-O-(4-deoxy-alpha-L-threo-hex-4-enopyranuronosyl)-D-galactopyranose + H2O -> ?; Clostridium perfringens [Jongkees 2014]
- 2-acetamido-2-deoxy-3-O-(4-deoxy-alpha-L-threo-hex-4-enopyranuronosyl)-6-O-sulfo-D-galactopyranose + H2O -> 2-acetamido-2-deoxy-6-O-sulfo-D-galactopyranose + 4-deoxy-alpha-L-threo-hex-4-enopyranose (high activity, a substrate with sulfation of the primary alcohol on carbon 6 of its N-acetylgalactosamine moiety); Clostridium perfringens [Jongkees 2014]
- 2-deoxy-4-O-(4-deoxy-alpha-L-threo-hex-4-enopyranuronosyl)-2-(sulfoamino)-D-glucopyranose + H2O -> ?; Clostridium perfringens [Jongkees 2014]
- 3-nitrophenyl 4-deoxy-alpha-L-threo-hex-4-enopyranosiduronic acid + H2O -> ?; Clostridium perfringens [Jongkees 2014]
- 4-chlorophenyl 4-deoxy-alpha-L-threo-hex-4-enopyranosiduronic acid + H2O -> ?; Clostridium perfringens [Jongkees 2014]
- 4-deoxy-alpha-L-threo-hex-4-enopyranuronosyl fluoride + H2O -> ? (an unsaturated glucuronyl fluoride giving very low activity); Clostridium perfringens [Jongkees 2014]
- 4-deoxy-beta-L-threo-hex-4-enopyranuronosyl fluoride + H2O -> ? (an unsaturated glucuronyl fluoride giving very low activity); Clostridium perfringens [Jongkees 2014]
- 4-nitrophenyl 4-deoxy-alpha-L-threo-hex-4-enopyranosiduronic acid + H2O -> ?; Clostridium perfringens [Jongkees 2014]
- 4-tert-butylphenyl 4-deoxy-alpha-L-threo-hex-4-enopyranosiduronic acid + H2O -> ?; Clostridium perfringens [Jongkees 2014]
- alpha-D-4-deoxy-DELTA4,5-IdoA-(1->4)-beta-D-GlcNAc + H2O -> alpha-D-4-deoxy-DELTA4,5-IdoA + beta-D-N-acetylglucosamine; Streptococcus agalactiae [Nakamichi 2011]
- benzyl 4-deoxy-alpha-L-threo-hex-4-enopyranosiduronic acid + H2O -> ?; Clostridium perfringens [Jongkees 2014]
- beta-D-4-deoxy-DELTA4,5-GlcAp-(1->3)-beta-D-GalNAc + H2O -> 4-deoxy-L-threo-5-hexosulose-uronate + beta-D-N-acetylgalactosamine (10% of the activity with beta-D-4-deoxy-DELTA4,5-GlcAp-(1->3)-beta-D-GalNAc6S); Streptococcus pyogenes, Streptococcus pyogenes M1 GAS SF370 [Maruyama 2009]
- beta-D-4-deoxy-DELTA4,5-GlcAp-(1->3)-beta-D-GalNAc + H2O -> 4-deoxy-L-threo-5-hexosulose-uronate + beta-D-N-acetylgalactosamine (16% of the activity with beta-D-4-deoxy-DELTA4,5-GlcAp-(1->3)-beta-D-GalNAc6S); Streptococcus pneumoniae [Maruyama 2009]
- beta-D-4-deoxy-DELTA4,5-GlcAp-(1->3)-beta-D-GalNAc + H2O -> 4-deoxy-L-threo-5-hexosulose-uronate + beta-D-N-acetylgalactosamine (3.4% of the activity with beta-D-4-deoxy-DELTA4,5-GlcAp-(1->3)-beta-D-GalNAc6S); Streptococcus agalactiae, Streptococcus agalactiae NEM316 [Maruyama 2009]
- beta-D-4-deoxy-DELTA4,5-GlcAp-(1->3)-beta-D-GalNAc + H2O -> 4-deoxy-L-threo-5-hexosulose-uronate + beta-D-N-acetylgalactosamine (kcat/Km is 2% of the kcat/Km-value for beta-D-4-deoxy-DELTA4,5-GlcAp-(1->3)-beta-D-GalNAc6S); Streptococcus agalactiae [Nakamichi 2011]
- beta-D-4-deoxy-DELTA4,5-GlcAp-(1->3)-beta-D-GalNAc6S + H2O -> 4-deoxy-L-threo-5-hexosulose-uronate + beta-D-N-acetylgalactosamine-6-O-sulfate; Streptococcus agalactiae, Streptococcus pneumoniae, Streptococcus pyogenes, Streptococcus pyogenes M1 GAS SF370, Streptococcus agalactiae NEM316 [Maruyama 2009, Nakamichi 2011]
- beta-D-4-deoxy-DELTA4,5-GlcAp-(1->3)-beta-D-GlcNAc + H2O -> 4-deoxy-L-threo-5-hexosulose-uronate + beta-D-N-acetylglucosamine (1.1% of the activity with beta-D-4-deoxy-DELTA4,5-GlcAp-(1->3)-beta-D-GalNAc6S); Streptococcus pyogenes, Streptococcus pyogenes M1 GAS SF370 [Maruyama 2009]
- beta-D-4-deoxy-DELTA4,5-GlcAp-(1->3)-beta-D-GlcNAc + H2O -> 4-deoxy-L-threo-5-hexosulose-uronate + beta-D-N-acetylglucosamine (2% of the activity with beta-D-4-deoxy-DELTA4,5-GlcAp-(1->3)-beta-D-GalNAc6S); Streptococcus pneumoniae [Maruyama 2009]
- DELTA4GlcUA2S-beta-(1->4)-GlcN2S + H2O -> ?; Streptococcus agalactiae [Nakamichi 2014]
- DELTAGlcUA-beta-(1,3)-GalNAc + H2O -> ?; Streptococcus pneumoniae [Nakamichi 2014]
- DELTAGlcUA-beta-(1,3)-GalNAc4S + H2O -> ?; Streptococcus pneumoniae [Nakamichi 2014]
- DELTAGlcUA-beta-(1,3)-GalNAc6S + H2O -> ? (best substrate); Streptococcus pneumoniae [Nakamichi 2014]
- DELTAGlcUA-beta-(1,4)-GlcN2S + H2O -> ?; Streptococcus pneumoniae [Nakamichi 2014]
- DELTAGlcUA-beta-(1,4)-GlcN2S6S + H2O -> ?; Streptococcus pneumoniae [Nakamichi 2014]
- DELTAGlcUA-beta-(1,4)-GlcN6S + H2O -> ?; Streptococcus pneumoniae [Nakamichi 2014]
- DELTAGlcUA-beta-(1,4)-GlcNAc + H2O -> ?; Streptococcus pneumoniae [Nakamichi 2014]
- DELTAGlcUA-beta-(1,4)-GlcNAc6S + H2O -> ?; Streptococcus pneumoniae [Nakamichi 2014]
- DELTAGlcUA-beta-(1->3)-GalNAc + H2O -> ?; Streptococcus pyogenes, Bacillus sp. (in: Bacteria), Streptococcus agalactiae, Pedobacter heparinus [Nakamichi 2014]
- DELTAGlcUA-beta-(1->3)-GalNAc4S + H2O -> ?; Streptococcus pyogenes, Streptococcus agalactiae, Pedobacter heparinus [Nakamichi 2014]
- DELTAGlcUA-beta-(1->3)-GalNAc6S + H2O -> ?; Bacillus sp. (in: Bacteria), Pedobacter heparinus [Nakamichi 2014]
- DELTAGlcUA-beta-(1->3)-GalNAc6S + H2O -> ? (best substrate); Streptococcus pyogenes, Streptococcus agalactiae, Pedobacter heparinus [Nakamichi 2014]
- DELTAGlcUA-beta-(1->4)-GlcN2S + H2O -> ?; Streptococcus pyogenes, Bacillus sp. (in: Bacteria), Streptococcus agalactiae, Pedobacter heparinus [Nakamichi 2014]
- DELTAGlcUA-beta-(1->4)-GlcN2S6S + H2O -> ?; Bacillus sp. (in: Bacteria), Streptococcus agalactiae, Pedobacter heparinus [Nakamichi 2014]
- DELTAGlcUA-beta-(1->4)-GlcN6S + H2O -> ?; Streptococcus pyogenes, Bacillus sp. (in: Bacteria), Streptococcus agalactiae, Pedobacter heparinus [Nakamichi 2014]
- DELTAGlcUA-beta-(1->4)-GlcNAc + H2O -> ?; Streptococcus pyogenes, Streptococcus agalactiae, Pedobacter heparinus [Nakamichi 2014]
- DELTAGlcUA-beta-(1->4)-GlcNAc + H2O -> ? (best substrate); Bacillus sp. (in: Bacteria), Pedobacter heparinus [Nakamichi 2014]
- DELTAGlcUA-beta-(1->4)-GlcNAc6S + H2O -> ?; Streptococcus pyogenes, Bacillus sp. (in: Bacteria), Streptococcus agalactiae, Pedobacter heparinus [Nakamichi 2014]
- DELTAGlcUA2S-beta-(1,4)-GlcN2S + H2O -> ?; Streptococcus pneumoniae [Nakamichi 2014]
- DELTAGlcUA2S-beta-(1->4)-GlcN2S + H2O -> ?; Bacillus sp. (in: Bacteria) [Nakamichi 2014]
- phenyl 4-deoxy-alpha-L-threo-hex-4-enopyranosiduronic acid + H2O -> ?; Clostridium perfringens [Jongkees 2014]

Inhibitors (-):
- several analogues designed to take advantage ofstrong enzyme binding to the reaction's transition state show little to no inhibition. No inhibition by 17a and 17b; Clostridium perfringens [Jongkees 2014]
- (2R)-pyrrolidinium-2-carboxylate; Clostridium perfringens [Jongkees 2014]
- (2R,3R,4S,5S,6R)-3,4,5,6-tetrahydroxypiperidine-2-carboxylic acid (competitive); Clostridium perfringens [Jongkees 2014]
- (2S)-pyrrolidinium-2-carboxylate; Clostridium perfringens [Jongkees 2014]
- (3R,4S,5R)-3,4,5-trihydroxycyclohex-1-ene-1-carboxylic acid (competitive); Clostridium perfringens [Jongkees 2014]
- 2-mercaptoethanol (1 mM, 20% inhibition); Streptococcus pyogenes [Maruyama 2009]
- AlCl3 (1 mM, 65% inhibition); Streptococcus agalactiae [Maruyama 2009]
- CoCl2 (1 mM, 55% inhibition); Streptococcus agalactiae [Maruyama 2009]
- D-galactose (5 mM, 21% inhibition); Streptococcus pyogenes [Maruyama 2009]
- D-galacturonic acid (5 mM, 99% inhibition); Streptococcus pneumoniae [Maruyama 2009]
- D-galacturonic acid (5 mM, complete inhibition); Streptococcus agalactiae [Maruyama 2009]
- D-GlcA (5 mM, 97% inhibition); Streptococcus pneumoniae [Maruyama 2009]
- D-glucose (5 mM, 40% inhibition); Streptococcus pyogenes [Maruyama 2009]
- D-glucuronic acid (5 mM, 98% inhibition); Streptococcus agalactiae, Streptococcus pyogenes [Maruyama 2009]
- D-mannose (5 mM, 22% inhibition); Streptococcus pyogenes [Maruyama 2009]
- D-xylose (5 mM, 33% inhibition); Streptococcus pyogenes [Maruyama 2009]
- KCl (1 mM, 22% inhibition); Streptococcus agalactiae [Maruyama 2009]
- L-fucose (5 mM, 50% inhibition); Streptococcus pyogenes [Maruyama 2009]
- L-rhamnose (5 mM, 35% inhibition); Streptococcus pyogenes [Maruyama 2009]
- LiCl (1 mM, 24% inhibition); Streptococcus agalactiae [Maruyama 2009]
- MnCl2 (1 mM, 27% inhibition); Streptococcus agalactiae [Maruyama 2009]
- N-acetylglucosamine (5 mM, 17% inhibition); Streptococcus agalactiae [Maruyama 2009]
- NaCl (1 mM, 22% inhibition); Streptococcus agalactiae [Maruyama 2009]

IC50:
- 3 mM for (3R,4S,5R)-3,4,5-trihydroxycyclohex-1-ene-1-carboxylic acid (pH 6.6, 37°C); Clostridium perfringens [Jongkees 2014]
- 7.2 mM for (2R,3R,4S,5S,6R)-3,4,5,6-tetrahydroxypiperidine-2-carboxylic acid (pH 6.6, 37°C); Clostridium perfringens [Jongkees 2014]

KM:
- Michaelis-Menten kinetic parameters for the cleavage of a variety of unsaturated disaccharides of glycosaminoglycan origin, overview; Clostridium perfringens [Jongkees 2014]
- free-energy profiles of the catalytic reaction, overview; Bacillus sp. GL1 [Xiong 2017]
- 0.029 mM for DELTAGlcUA-beta-(1->4)-GlcNAc (pH 7.5, 30°C, recombinant wild-type enzyme); Pedobacter heparinus [Nakamichi 2014]
- 0.1 mM for beta-D-4-deoxy-DELTA4,5-GlcAp-(1->3)-beta-D-GalNAc6S (pH 7.5, 30°C, wild-type enzyme); Streptococcus agalactiae [Nakamichi 2011]
- 0.16 mM for 2,4-dinitrophenyl 4-deoxy-alpha-L-threo-hex-4-enopyranosiduronic acid (pH 6.6, 37°C); Clostridium perfringens [Jongkees 2014]
- 0.18 mM for beta-D-4-deoxy-DELTA4,5-GlcAp-(1->3)-beta-D-GalNAc6S (pH 7.5, 30°C. wild-type enzyme); Streptococcus pneumoniae [Maruyama 2009]
- 0.191 mM for beta-D-4-deoxy-DELTA4,5-GlcAp-(1->3)-beta-D-GalNAc6S (pH 7.5, 30°C, mutant enzyme S368G); Streptococcus agalactiae [Nakamichi 2011]
- 0.26 mM for 4-nitrophenyl 4-deoxy-alpha-L-threo-hex-4-enopyranosiduronic acid (pH 6.6, 37°C); Clostridium perfringens [Jongkees 2014]
- 0.371 mM for beta-D-4-deoxy-DELTA4,5-GlcAp-(1->3)-beta-D-GalNAc (pH 7.5, 30°C, mutant enzyme K370I); Streptococcus agalactiae [Nakamichi 2011]
- 0.39 mM for beta-D-4-deoxy-DELTA4,5-GlcAp-(1->3)-beta-D-GalNAc6S (pH 7.5, 30°C. wild-type enzyme); Streptococcus pyogenes [Maruyama 2009]
- 0.54 mM for beta-D-4-deoxy-DELTA4,5-GlcAp-(1->3)-beta-D-GalNAc6S (pH 7.5, 30°C. wild-type enzyme); Streptococcus agalactiae [Maruyama 2009]
- 0.58 mM for 2,4,6-trichlorophenyl 4-deoxy-alpha-L-threo-hex-4-enopyranosiduronic acid (pH 6.6, 37°C); Clostridium perfringens [Jongkees 2014]
- 0.59 mM for 2,5-dinitrophenyl 4-deoxy-alpha-L-threo-hex-4-enopyranosiduronic acid (pH 6.6, 37°C); Clostridium perfringens [Jongkees 2014]
- 0.763 mM for beta-D-4-deoxy-DELTA4,5-GlcAp-(1->3)-beta-D-GalNAc (pH 7.5, 30°C, mutant enzyme S365H); Streptococcus agalactiae [Nakamichi 2011]
- 0.84 mM for 4-chlorophenyl 4-deoxy-alpha-L-threo-hex-4-enopyranosiduronic acid (pH 6.6, 37°C); Clostridium perfringens [Jongkees 2014]
- 0.86 mM for DELTAGlcUA-beta-(1->4)-GlcN2S (pH 7.5, 30°C, recombinant mutant S370A); Streptococcus agalactiae [Nakamichi 2014]
- 0.88 mM for 3-nitrophenyl 4-deoxy-alpha-L-threo-hex-4-enopyranosiduronic acid (pH 6.6, 37°C); Clostridium perfringens [Jongkees 2014]
- 0.88 mM for 4-tert-butylphenyl 4-deoxy-alpha-L-threo-hex-4-enopyranosiduronic acid (pH 6.6, 37°C); Clostridium perfringens [Jongkees 2014]
- 1.2 mM for 2-deoxy-4-O-(4-deoxy-alpha-L-threo-hex-4-enopyranuronosyl)-2-(sulfoamino)-D-glucopyranose (pH 6.6, 37°C); Clostridium perfringens [Jongkees 2014]
- 1.27 mM for beta-D-4-deoxy-DELTA4,5-GlcAp-(1->3)-beta-D-GalNAc (pH 7.5, 30°C, wild-type enzyme); Streptococcus agalactiae [Nakamichi 2011]
- 1.4 mM for beta-D-4-deoxy-DELTA4,5-GlcAp-(1->3)-beta-D-GalNAc (pH 7.5, 30°C, mutant enzyme S368G); Streptococcus agalactiae [Nakamichi 2011]
- 1.4 mM for DELTAGlcUA-beta-(1->4)-GlcNAc (pH 7.5, 30°C, recombinant mutant F164A); Pedobacter heparinus [Nakamichi 2014]
- 1.47 mM for beta-D-4-deoxy-DELTA4,5-GlcAp-(1->3)-beta-D-GalNAc6S (pH 7.5, 30°C, mutant enzyme K370I); Streptococcus agalactiae [Nakamichi 2011]
- 1.75 mM for beta-D-4-deoxy-DELTA4,5-GlcAp-(1->3)-beta-D-GalNAc6S (pH 7.5, 30°C, mutant enzyme T235A); Streptococcus agalactiae [Nakamichi 2011]
- 1.9 mM for DELTAGlcUA-beta-(1->4)-GlcN2S (pH 7.5, 30°C, recombinant wild-type enzyme); Streptococcus agalactiae [Nakamichi 2014]
- 2.36 mM for beta-D-4-deoxy-DELTA4,5-GlcAp-(1->3)-beta-D-GalNAc6S (pH 7.5, 30°C, mutant enzyme S365H); Streptococcus agalactiae [Nakamichi 2011]
- 3 mM for 2-(acetylamino)-2-deoxy-3-O-(4-deoxy-alpha-L-threo-hex-4-enopyranuronosyl)-D-galactopyranose (pH 6.6, 37°C); Clostridium perfringens [Jongkees 2014]
- 3 mM for DELTAGlcUA-beta-(1->4)-GlcN2S (pH 7.5, 30°C, recombinant mutant S368A); Streptococcus agalactiae [Nakamichi 2014]
- 3.2 mM for phenyl 4-deoxy-alpha-L-threo-hex-4-enopyranosiduronic acid (pH 6.6, 37°C); Clostridium perfringens [Jongkees 2014]
- 3.4 mM for DELTAGlcUA-beta-(1->4)-GlcN2S (pH 7.5, 30°C, recombinant mutant S365A); Streptococcus agalactiae [Nakamichi 2014]
- 3.4 mM for DELTAGlcUA-beta-(1->4)-GlcN2S (pH 7.5, 30°C, recombinant mutant S368G); Streptococcus agalactiae [Nakamichi 2014]
- 3.7 mM for 2-(acetylamino)-2-deoxy-3-O-(4-deoxy-alpha-L-threo-hex-4-enopyranuronosyl)-6-O-sulfo-D-galactopyranose (pH 6.6, 37°C); Clostridium perfringens [Jongkees 2014]
- 4.5 mM for 2-(acetylamino)-2-deoxy-3-O-(4-deoxy-alpha-L-threo-hex-4-enopyranuronosyl)-4-O-sulfo-D-galactopyranose (pH 6.6, 37°C); Clostridium perfringens [Jongkees 2014]
- 5.2 mM for DELTAGlcUA-beta-(1->4)-GlcN2S (pH 7.5, 30°C, recombinant mutant S365G); Streptococcus agalactiae [Nakamichi 2014]
- 9 mM for benzyl 4-deoxy-alpha-L-threo-hex-4-enopyranosiduronic acid (pH 6.6, 37°C); Clostridium perfringens [Jongkees 2014]

kcat:
- 0.075 s-1 for DELTAGlcUA-beta-(1->4)-GlcN2S (pH 7.5, 30°C, recombinant mutant S370A); Streptococcus agalactiae [Nakamichi 2014]
- 0.09 s-1 for 2-(acetylamino)-2-deoxy-3-O-(4-deoxy-alpha-L-threo-hex-4-enopyranuronosyl)-4-O-sulfo-D-galactopyranose (pH 6.6, 37°C); Clostridium perfringens [Jongkees 2014]
- 0.14 s-1 for 2,4-dinitrophenyl 4-deoxy-alpha-L-threo-hex-4-enopyranosiduronic acid (pH 6.6, 37°C); Clostridium perfringens [Jongkees 2014]
- 0.312 s-1 for 2,4,6-trichlorophenyl 4-deoxy-alpha-L-threo-hex-4-enopyranosiduronic acid (pH 6.6, 37°C); Clostridium perfringens [Jongkees 2014]
- 0.64 s-1 for 2,5-dinitrophenyl 4-deoxy-alpha-L-threo-hex-4-enopyranosiduronic acid (pH 6.6, 37°C); Clostridium perfringens [Jongkees 2014]
- 0.76 s-1 for DELTAGlcUA-beta-(1->4)-GlcN2S (pH 7.5, 30°C, recombinant mutant S365G); Streptococcus agalactiae [Nakamichi 2014]
- 1.3 s-1 for beta-D-4-deoxy-DELTA4,5-GlcAp-(1->3)-beta-D-GalNAc6S (pH 7.5, 30°C, wild-type enzyme); Streptococcus pneumoniae [Maruyama 2009]
- 1.69 s-1 for beta-D-4-deoxy-DELTA4,5-GlcAp-(1->3)-beta-D-GalNAc (pH 7.5, 30°C, mutant enzyme S365H); Streptococcus agalactiae [Nakamichi 2011]
- 1.9 s-1 for DELTAGlcUA-beta-(1->4)-GlcN2S (pH 7.5, 30°C, recombinant mutant S365A); Streptococcus agalactiae [Nakamichi 2014]
- 10.2 s-1 for beta-D-4-deoxy-DELTA4,5-GlcAp-(1->3)-beta-D-GalNAc6S (pH 7.5, 30°C, wild-type enzyme); Streptococcus agalactiae [Nakamichi 2011]
- 10.8 s-1 for beta-D-4-deoxy-DELTA4,5-GlcAp-(1->3)-beta-D-GalNAc (pH 7.5, 30°C, mutant enzyme S368G); Streptococcus agalactiae [Nakamichi 2011]
- 112 s-1 for 2-(acetylamino)-2-deoxy-3-O-(4-deoxy-alpha-L-threo-hex-4-enopyranuronosyl)-6-O-sulfo-D-galactopyranose (pH 6.6, 37°C); Clostridium perfringens [Jongkees 2014]
- 14 s-1 for 2-deoxy-4-O-(4-deoxy-alpha-L-threo-hex-4-enopyranuronosyl)-2-(sulfoamino)-D-glucopyranose (pH 6.6, 37°C); Clostridium perfringens [Jongkees 2014]
- 14.7 s-1 for 3-nitrophenyl 4-deoxy-alpha-L-threo-hex-4-enopyranosiduronic acid (pH 6.6, 37°C); Clostridium perfringens [Jongkees 2014]
- 16 s-1 for DELTAGlcUA-beta-(1->4)-GlcNAc (pH 7.5, 30°C, recombinant wild-type enzyme); Pedobacter heparinus [Nakamichi 2014]
- 18.6 s-1 for benzyl 4-deoxy-alpha-L-threo-hex-4-enopyranosiduronic acid (pH 6.6, 37°C); Clostridium perfringens [Jongkees 2014]
- 2.05 s-1 for 4-nitrophenyl 4-deoxy-alpha-L-threo-hex-4-enopyranosiduronic acid (pH 6.6, 37°C); Clostridium perfringens [Jongkees 2014]
- 2.69 s-1 for beta-D-4-deoxy-DELTA4,5-GlcAp-(1->3)-beta-D-GalNAc (pH 7.5, 30°C, wild-type enzyme); Streptococcus agalactiae [Nakamichi 2011]
- 2.8 s-1 for DELTAGlcUA-beta-(1->4)-GlcN2S (pH 7.5, 30°C, recombinant mutant S368G); Streptococcus agalactiae [Nakamichi 2014]
- 22 s-1 for DELTAGlcUA-beta-(1->4)-GlcNAc (pH 7.5, 30°C, recombinant mutant F164A); Pedobacter heparinus [Nakamichi 2014]
- 24 s-1 for beta-D-4-deoxy-DELTA4,5-GlcAp-(1->3)-beta-D-GalNAc6S (pH 7.5, 30°C, wild-type enzyme); Streptococcus agalactiae [Maruyama 2009]
- 24.8 s-1 for beta-D-4-deoxy-DELTA4,5-GlcAp-(1->3)-beta-D-GalNAc6S (pH 7.5, 30°C, mutant enzyme S368G); Streptococcus agalactiae [Nakamichi 2011]
- 3.27 s-1 for 4-tert-butylphenyl 4-deoxy-alpha-L-threo-hex-4-enopyranosiduronic acid (pH 6.6, 37°C); Clostridium perfringens [Jongkees 2014]
- 3.8 s-1 for DELTAGlcUA-beta-(1->4)-GlcN2S (pH 7.5, 30°C, recombinant wild-type enzyme); Streptococcus agalactiae [Nakamichi 2014]
- 3.85 s-1 for beta-D-4-deoxy-DELTA4,5-GlcAp-(1->3)-beta-D-GalNAc6S (pH 7.5, 30°C, mutant enzyme S365H); Streptococcus agalactiae [Nakamichi 2011]
- 3.9 s-1 for 4-chlorophenyl 4-deoxy-alpha-L-threo-hex-4-enopyranosiduronic acid (pH 6.6, 37°C); Clostridium perfringens [Jongkees 2014]
- 3.96 s-1 for beta-D-4-deoxy-DELTA4,5-GlcAp-(1->3)-beta-D-GalNAc6S (pH 7.5, 30°C, mutant enzyme T235A); Streptococcus agalactiae [Nakamichi 2011]
- 3.97 s-1 for beta-D-4-deoxy-DELTA4,5-GlcAp-(1->3)-beta-D-GalNAc (pH 7.5, 30°C, mutant enzyme K370I); Streptococcus agalactiae [Nakamichi 2011]
- 4 s-1 for beta-D-4-deoxy-DELTA4,5-GlcAp-(1->3)-beta-D-GalNAc6S (pH 7.5, 30°C, wild-type enzyme); Streptococcus pyogenes [Maruyama 2009]
- 4.3 s-1 for phenyl 4-deoxy-alpha-L-threo-hex-4-enopyranosiduronic acid (pH 6.6, 37°C); Clostridium perfringens [Jongkees 2014]
- 41.6 s-1 for beta-D-4-deoxy-DELTA4,5-GlcAp-(1->3)-beta-D-GalNAc6S (pH 7.5, 30°C, mutant enzyme K370I); Streptococcus agalactiae [Nakamichi 2011]
- 6 s-1 for DELTAGlcUA-beta-(1->4)-GlcN2S (pH 7.5, 30°C, recombinant mutant S368A); Streptococcus agalactiae [Nakamichi 2014]
- 8.5 s-1 for 2-(acetylamino)-2-deoxy-3-O-(4-deoxy-alpha-L-threo-hex-4-enopyranuronosyl)-D-galactopyranose (pH 6.6, 37°C); Clostridium perfringens [Jongkees 2014]

kcat/KM:
- 0.000044 mM-1 s-1 for 4-deoxy-alpha-L-threo-hex-4-enopyranuronosyl fluoride (pH 6.6, 37°C); Clostridium perfringens [Jongkees 2014]
- 0.02 mM-1 s-1 for 2-(acetylamino)-2-deoxy-3-O-(4-deoxy-alpha-L-threo-hex-4-enopyranuronosyl)-4-O-sulfo-D-galactopyranose (pH 6.6, 37°C); Clostridium perfringens [Jongkees 2014]
- 0.086 mM-1 s-1 for DELTAGlcUA-beta-(1->4)-GlcN2S (pH 7.5, 30°C, recombinant mutant S370A); Streptococcus agalactiae [Nakamichi 2014]
- 0.15 mM-1 s-1 for DELTAGlcUA-beta-(1->4)-GlcN2S (pH 7.5, 30°C, recombinant mutant S365G); Streptococcus agalactiae [Nakamichi 2014]
- 0.55 mM-1 s-1 for 2,4,6-trichlorophenyl 4-deoxy-alpha-L-threo-hex-4-enopyranosiduronic acid (pH 6.6, 37°C); Clostridium perfringens [Jongkees 2014]
- 0.56 mM-1 s-1 for DELTAGlcUA-beta-(1->4)-GlcN2S (pH 7.5, 30°C, recombinant mutant S365A); Streptococcus agalactiae [Nakamichi 2014]
- 0.83 mM-1 s-1 for DELTAGlcUA-beta-(1->4)-GlcN2S (pH 7.5, 30°C, recombinant mutant S368G); Streptococcus agalactiae [Nakamichi 2014]
- 0.9 mM-1 s-1 for 2,4-dinitrophenyl 4-deoxy-alpha-L-threo-hex-4-enopyranosiduronic acid (pH 6.6, 37°C); Clostridium perfringens [Jongkees 2014]
- 1.1 mM-1 s-1 for 2,5-dinitrophenyl 4-deoxy-alpha-L-threo-hex-4-enopyranosiduronic acid (pH 6.6, 37°C); Clostridium perfringens [Jongkees 2014]
- 1.3 mM-1 s-1 for phenyl 4-deoxy-alpha-L-threo-hex-4-enopyranosiduronic acid (pH 6.6, 37°C); Clostridium perfringens [Jongkees 2014]
- 1.63 mM-1 s-1 for beta-D-4-deoxy-DELTA4,5-GlcAp-(1->3)-beta-D-GalNAc6S (pH 7.5, 30°C, mutant enzyme S365H); Streptococcus agalactiae [Nakamichi 2011]
- 10.7 mM-1 s-1 for beta-D-4-deoxy-DELTA4,5-GlcAp-(1->3)-beta-D-GalNAc (pH 7.5, 30°C, mutant enzyme K370I); Streptococcus agalactiae [Nakamichi 2011]
- 102 mM-1 s-1 for beta-D-4-deoxy-DELTA4,5-GlcAp-(1->3)-beta-D-GalNAc6S (pH 7.5, 30°C, wild-type enzyme); Streptococcus agalactiae [Nakamichi 2011]
- 12 mM-1 s-1 for 2-deoxy-4-O-(4-deoxy-alpha-L-threo-hex-4-enopyranuronosyl)-2-(sulfoamino)-D-glucopyranose (pH 6.6, 37°C); Clostridium perfringens [Jongkees 2014]
- 130 mM-1 s-1 for beta-D-4-deoxy-DELTA4,5-GlcAp-(1->3)-beta-D-GalNAc6S (pH 7.5, 30°C, mutant enzyme S368G); Streptococcus agalactiae [Nakamichi 2011]
- 16 mM-1 s-1 for 3-nitrophenyl 4-deoxy-alpha-L-threo-hex-4-enopyranosiduronic acid (pH 6.6, 37°C); Clostridium perfringens [Jongkees 2014]
- 2 mM-1 s-1 for DELTAGlcUA-beta-(1->4)-GlcN2S (pH 7.5, 30°C, recombinant mutant S368A); Streptococcus agalactiae [Nakamichi 2014]
- 2 mM-1 s-1 for DELTAGlcUA-beta-(1->4)-GlcN2S (pH 7.5, 30°C, recombinant wild-type enzyme); Streptococcus agalactiae [Nakamichi 2014]
- 2.1 mM-1 s-1 for benzyl 4-deoxy-alpha-L-threo-hex-4-enopyranosiduronic acid (pH 6.6, 37°C); Clostridium perfringens [Jongkees 2014]
- 2.12 mM-1 s-1 for beta-D-4-deoxy-DELTA4,5-GlcAp-(1->3)-beta-D-GalNAc (pH 7.5, 30°C, wild-type enzyme); Streptococcus agalactiae [Nakamichi 2011]
- 2.21 mM-1 s-1 for beta-D-4-deoxy-DELTA4,5-GlcAp-(1->3)-beta-D-GalNAc (pH 7.5, 30°C, mutant enzyme S365H); Streptococcus agalactiae [Nakamichi 2011]
- 2.26 mM-1 s-1 for beta-D-4-deoxy-DELTA4,5-GlcAp-(1->3)-beta-D-GalNAc6S (pH 7.5, 30°C, mutant enzyme T235A); Streptococcus agalactiae [Nakamichi 2011]
- 2.8 mM-1 s-1 for 2-(acetylamino)-2-deoxy-3-O-(4-deoxy-alpha-L-threo-hex-4-enopyranuronosyl)-D-galactopyranose (pH 6.6, 37°C); Clostridium perfringens [Jongkees 2014]
- 28.2 mM-1 s-1 for beta-D-4-deoxy-DELTA4,5-GlcAp-(1->3)-beta-D-GalNAc6S (pH 7.5, 30°C, mutant enzyme K370I); Streptococcus agalactiae [Nakamichi 2011]
- 3.7 mM-1 s-1 for 4-tert-butylphenyl 4-deoxy-alpha-L-threo-hex-4-enopyranosiduronic acid (pH 6.6, 37°C); Clostridium perfringens [Jongkees 2014]
- 30 mM-1 s-1 for 2-(acetylamino)-2-deoxy-3-O-(4-deoxy-alpha-L-threo-hex-4-enopyranuronosyl)-6-O-sulfo-D-galactopyranose (pH 6.6, 37°C); Clostridium perfringens [Jongkees 2014]
- 4.6 mM-1 s-1 for 4-chlorophenyl 4-deoxy-alpha-L-threo-hex-4-enopyranosiduronic acid (pH 6.6, 37°C); Clostridium perfringens [Jongkees 2014]
- 7.71 mM-1 s-1 for beta-D-4-deoxy-DELTA4,5-GlcAp-(1->3)-beta-D-GalNAc (pH 7.5, 30°C, mutant enzyme S368G); Streptococcus agalactiae [Nakamichi 2011]
- 7.9 mM-1 s-1 for 4-nitrophenyl 4-deoxy-alpha-L-threo-hex-4-enopyranosiduronic acid (pH 6.6, 37°C); Clostridium perfringens [Jongkees 2014]

Specific activity:
- 1.7 µmol/min/mg (purified recombinant wild-type enzyme, pH 7.5, 30°C, substrate DELTAGlcUA-beta-(1->3)-GalNAc6S); Pedobacter heparinus [Nakamichi 2014]
- 12 µmol/min/mg (purified recombinant wild-type enzyme, pH 7.5, 30°C, substrate DELTAGlcUA-beta-(1->4)-GlcNAc); Pedobacter heparinus [Nakamichi 2014]
- 15 µmol/min/mg (purified recombinant wild-type enzyme, pH 7.5, 30°C, substrate DELTAGlcUA-beta-(1->4)-GlcNAc); Pedobacter heparinus [Nakamichi 2014]
- 17 µmol/min/mg (purified recombinant wild-type enzyme, pH 7.5, 30°C, substrate DELTAGlcUA-beta-(1->3)-GalNAc6S); Streptococcus agalactiae [Nakamichi 2014]
- 5.3 µmol/min/mg (purified recombinant wild-type enzyme, pH 7.5, 30°C, substrate DELTAGlcUA-beta-(1->3)-GalNAc with a sulfate group at the C-6 position of GalNAc); Streptococcus pyogenes [Nakamichi 2014]
- 5.3 µmol/min/mg (purified recombinant wild-type enzyme, pH 7.5, 30°C, substrate DELTAGlcUA-beta-(1->4)-GlcNAc); Bacillus sp. (in: Bacteria) [Nakamichi 2014]
- 6.1 µmol/min/mg (purified recombinant wild-type enzyme, pH 7.5, 30°C, substrate DELTAGlcUA-beta-(1,3)-GalNAc6S); Streptococcus pneumoniae [Nakamichi 2014]

Function:
- a hydration-initiated mechanism with a transition state with positive charge at carbon 5 and the endocyclic oxygen is proposed, transition-state structure for the first irreversible step of this mechanism, overview; Clostridium perfringens [Jongkees 2014]
- glycosaminoglycan degradation mechanism, combined quantum mechanical and molecular mechanical method and simulation, modelling, two pathways, detailed overview. Almost all interactions between the substrate and enzyme are related to the D-glucuronic acid unit, whereas no recognition specificity is observed for the N-acetyl-D-galactosamine unit; Bacillus sp. GL1 [Xiong 2017]
- evolution (the enzyme is a member of the glycoside hydrolase family 88, GH88); Bacillus sp. GL1 [Xiong 2017]
- metabolism (the enzyme is involved in the metabolic pathway for degradation of glycosaminoglycans); Clostridium perfringens [Jongkees 2014]
- physiological function (unsaturated glucuronyl hydrolases acts on the unsaturated uronic-acid-containing oligosaccharides to remove the unusual non-reducing terminal monomer units); Clostridium perfringens [Jongkees 2014]

Expression:
- up-regulated (constitutively expressed, expression level increases in presence of glycosaminoglycan); Streptococcus agalactiae [Maruyama 2009]

Variants:
- D115N (no hydrolysis of beta-D-4-deoxy-DELTA4,5-GlcAp-(1->3)-beta-D-GalNAc6S); Streptococcus agalactiae [Maruyama 2009]
- D174N (site-directed mutagenesis); Pedobacter heparinus [Nakamichi 2014]
- D175N (no hydrolysis of beta-D-4-deoxy-DELTA4,5-GlcAp-(1->3)-beta-D-GalNAc6S); Streptococcus agalactiae [Maruyama 2009]
- D182N (site-directed mutagenesis); Pedobacter heparinus [Nakamichi 2014]
- F164A (site-directed mutagenesis); Pedobacter heparinus [Nakamichi 2014]
- G362Y (site-directed mutagenesis); Pedobacter heparinus [Nakamichi 2014]
- K370A (site-directed mutagenesis); Streptococcus agalactiae [Nakamichi 2014]
- K370I (kcat/KM for beta-D-4-deoxy-DELTA4,5-GlcAp-(1->3)-beta-D-GalNAc6S is 28% of the wild-type value, kcat/Km for beta-D-4-deoxy-DELTA4,5-GlcAp-(1->3)-beta-D-GalNAc is 5fold higher than wild-type value); Streptococcus agalactiae [Nakamichi 2011]
- R236A (effectively degrades beta-D-4-deoxy-DELTA4,5-GlcAp-(1->3)-beta-D-GalNAc6S. Almost inactive on beta-D-4-deoxy-DELTA4,5-GlcAp-(1->3)-beta-D-GalNAc4S, although the substrate is degraded by the wild-type enzyme); Streptococcus agalactiae [Maruyama 2009]
- R236H (effectively degrades beta-D-4-deoxy-DELTA4,5-GlcAp-(1->3)-beta-D-GalNAc6S. Almost inactive on beta-D-4-deoxy-DELTA4,5-GlcAp-(1->3)-beta-D-GalNAc4S, although the substrate is degraded by the wild-type enzyme); Streptococcus agalactiae [Maruyama 2009]
- R57A (site-directed mutagenesis); Pedobacter heparinus [Nakamichi 2014]
- S365A (site-directed mutagenesis); Streptococcus agalactiae [Nakamichi 2014]
- S365G (site-directed mutagenesis); Streptococcus agalactiae [Nakamichi 2014]
- S365H (kcat/KM for beta-D-4-deoxy-DELTA4,5-GlcAp-(1->3)-beta-D-GalNAc6S is 1.6% of the wild-type value, kcat/Km for beta-D-4-deoxy-DELTA4,5-GlcAp-(1->3)-beta-D-GalNAc is similar to wild-type value); Streptococcus agalactiae [Nakamichi 2011]
- S368A (site-directed mutagenesis); Streptococcus agalactiae [Nakamichi 2014]
- S368G (kcat/KM for beta-D-4-deoxy-DELTA4,5-GlcAp-(1->3)-beta-D-GalNAc6S is 130% of the wild-type value, kcat/Km for beta-D-4-deoxy-DELTA4,5-GlcAp-(1->3)-beta-D-GalNAc is 3.6fold higher than the wild-type value); Streptococcus agalactiae [Nakamichi 2011]
- S368G (site-directed mutagenesis); Streptococcus agalactiae [Nakamichi 2014]
- T235A (kcat/KM for beta-D-4-deoxy-DELTA4,5-GlcAp-(1->3)-beta-D-GalNAc6S is 2% of the wild-type value); Streptococcus agalactiae [Nakamichi 2011]

Enzyme: EC 3.2.1.180: unsaturated chondroitin disaccharide hydrolase.
Class: Hydrolases > Glycosylases > Glycosidases, i.e. enzymes that hydrolyse O- and S-glycosyl compounds
Synonyms: Phep_2238, Phep_2649, Phep_2830, SagUGL, SpnUGL, SpyUGL, UGL, unsaturated glucuronyl hydrolase
BRENDA pathways: sulfated glycosaminoglycan metabolism
MetaCyc pathways: chondroitin sulfate degradation I (bacterial); hyaluronan degradation
Protein:
- Clostridium perfringens, Bacillus sp. (in: Bacteria), Streptococcus agalactiae, Streptococcus pneumoniae, Streptococcus pyogenes, Bacillus sp. GL1 [Jongkees 2014, Nakamichi 2014, Xiong 2017]
- gbs1889 (Q8E372); Streptococcus agalactiae, Streptococcus agalactiae NEM316 [Maruyama 2009, Nakamichi 2011]
- Phep_2238 (C6XY24), Phep_2649 (C6Y0D8), Phep_2830 (C6Y1N7) (Phep_2238 (C6XY24): gene Phep_2238; Phep_2649 (C6Y0D8): gene Phep_2649; Phep_2830 (C6Y1N7): gene Phep_2830); Pedobacter heparinus [Nakamichi 2014]
- ugl (Q8DR77); Streptococcus pneumoniae [Maruyama 2009]
- ugl (Q9A0T3); Streptococcus pyogenes, Streptococcus pyogenes M1 GAS SF370 [Maruyama 2009]

References:
[Maruyama 2009] Maruyama, Y.; Nakamichi, Y.; Itoh, T.; Mikami, B.; Hashimoto, W.; Murata, K. Substrate spcificity of streptococcal unsaturated glucuronyl hydrolases for sulfated glycosaminoglycan (2009), J. Biol. Chem., 284, 18059-18069.
[Nakamichi 2011] Nakamichi, Y.; Maruyama, Y.; Mikami, B.; Hashimoto, W.; Murata, K. Structural determinants in streptococcal unsaturated glucuronyl hydrolase for recognition of glycosaminoglycan sulfate groups (2011), J. Biol. Chem., 286, 6262-6271.
[Jongkees 2014] Jongkees, S.A.; Yoo, H.; Withers, S.G. Mechanistic insights from substrate preference in unsaturated glucuronyl hydrolase (2014), ChemBioChem, 15, 124-134.
[Nakamichi 2014] Nakamichi, Y.; Mikami, B.; Murata, K.; Hashimoto, W. Crystal structure of a bacterial unsaturated glucuronyl hydrolase with specificity for heparin (2014), J. Biol. Chem., 289, 4787-4797.
[Xiong 2017] Xiong, J.; Xu, D. Insights into the catalytic mechanism of unsaturated glucuronyl hydrolase of Bacillus sp. GL1 (2017), J. Phys. Chem. B, 121, 931-941 .